Candidate Homo sapiens genes, from OCR of the figure and alias matching: IFNG, JAK2, STAT1, IRF1

Caption: Intracellular ascorbate (Asc) modulates redox-sensitive signaling pathways in microvascular endothelial cells during sepsis. The largest rectangle represents a microvascular endothelial cell, in which arrows with solid lines indicate stimulation and those with dotted lines indicate inhibition. Lipopolysaccharide (LPS) and cytokines such as interferon-gamma (IFNgamma) stimulate signaling pathways that trigger the expression of NADPH oxidase (Nox) subunit p47phox, inducible nitric oxide synthase (iNOS), and other inflammatory mediators. Hypoxia increases hypoxia-inducible factor 1 (HIF-1), by inhibiting HIF-1 prolyl-hydroxylase (PHD), and thereby induces the expression of sepsis-associated genes. Asc inhibits the activation of Jak2-Stat1-IRF1 pathway and increases the activity of PHD. Asc further regulates local nitric oxide (NO) concentration by scavenging superoxide () and peroxynitrite (ONOO–). IKK; NFκB. Ascorbate does not affect the IKB kinase (IKK) and nuclear factor-κB that also mediate iNos induction in microvascular endothelial cells exposed to LPS and IFN gamma.
Paper: Mechanism of action of vitamin C in sepsis: Ascorbate modulates redox signaling in endothelium. John X. Wilson. Biofactors. ;35(1):5-13. PMC2767105, Fig. 2
Pathway figure: Intracellular ascorbate (Asc) modulates redox-sensitive signaling pathways in microvascular endothelial cells during sepsis
